Nav1 (MGI:MGI:2183683)
Organism: Mus musculus
Type: Gene Ontology causal activity model

Annotated activities:
- Nav1 acts causally upstream of or within microtubule bundle formation [direct assay: PMID 15797708]
- Nav1 acts causally upstream of or within neuron migration (occurs in hindbrain; results in movement of CNS neuron (sensu Vertebrata)) [mutant phenotype: PMID 15797708]
Other statements:
- Nav1 (located in axon initial segment) [direct assay: PMID 26671463]
- Nav1 (located in microtubule cytoskeleton) [direct assay: PMID 15797708]